Possible Homo sapiens genes, matched automatically to the figure's text: WNT8A, WNT7B, WNT5A, GET4, WNT2, WNT4, WNT1, WNT10B, WNT7A, WNT6, WNT8B, WNT16, WNT9A, WNT2B, WNT3, WNT3A, WNT5B, WNT9B, WNT11, WNT10A

Caption: Osteoblasts and adipocytes are derived from a common mesenchymal stem cell precursor, and their balance is regulated by molecules that lead to osteoblastogenesis and inhibit adipogenesis or vice versa. Activation of Wnt signaling pathway inhibits adipogenesis, while supporting osteogenesis. In contrast, PPARγ promotes the differentiation of mesenchymal stem cells into adipocytes over osteoblasts. Besides these proteins, the Wnt inhibitor molecules are also necessary to control the balance between osteogenesis and adipogenesis. The interplay of these molecular regulators could be crucial in the pathogenesis of obesity, as it was found to be essential in osteoporosis. Future studies could reveal a putative role of oxytocin in controlling the balance in favor of osteogenesis at the expense of adipogenesis through downregulation of sclerostin synthesis.
Paper: Oxytocin and bone. Graziana Colaianni, et al. Am J Physiol Regul Integr Comp Physiol. 2014 Oct 15;307(8):R970-R977. PMC4200383, F1
Pathway figure: Osteoblasts and adipocytes are derived from a common mesenchymal stem cell precursor, and their balance is regulated by molecules that lead to osteoblastogenesis and inhibit adipogenesis or vice versa
